Caption: Summary of the hypothesized interaction within the estradiol–ERα–NRF2 pathway: High expression of ERα leads to an induction of the estradiol–ERα-dependent pathway, resulting in transcriptionally inactive NRF2 (low nuclear, high cytoplasmic expression) and consecutively less impact on tumor growth. In contrast, low ERα expression favors the estradiol–ERα-independent pathway, with activation of NRF2 (high nuclear, low cytoplasmic expression) causing tumor progression.
Paper: Interaction of ERα and NRF2 Impacts Survival in Ovarian Cancer Patients. Bastian Czogalla, et al. Int J Mol Sci. 2019 Jan;20(1):112. PMC6337731, F6
Pathway figure: Interaction of ERA and NRF2 Impacts Survival in Ovarian Cancer Patients
